Pathway figure: Tetrapyrrole biosynthetic pathway
Paper: The Role of Tetrapyrrole- and GUN1-Dependent Signaling on Chloroplast Biogenesis. Takayuki Shimizu, et al. Plants (Basel). 2021 Feb;10(2):196. PMC7911674, F1
Automatic matches of the figure's words to Homo sapiens gene names (unchecked): POR

Caption: Tetrapyrrole biosynthetic pathway. Enzymes involved in the tetrapyrrole biosynthetic pathway are indicated by red. Important genes described in this article are shown in yellow boxes and genes encoding GUN proteins are indicated by red borders. It is noted that GUN2~GUN6 genes are found at the branch points of Chl and heme biosynthesis. GUN1 interacting proteins are indicated by blue borders.
